STAT3 (Homo sapiens): relations recorded in Comparative Toxicogenomics Database
This database curates links between chemicals and genes. Its gene-to-gene pairs are inferred by rule, often only because both genes are linked to the same chemical, so the cited papers may not show a direct effect.

STAT3 changes the state of CASP3 [PMID 28430601, 34717917]; CASP8 [PMID 34717917]; IL1B [PMID 32401414]; MAPK1; MAPK3; PARP1 [PMID 33798506]; PTK2 [PMID 24997323, 28958159]; VEGFA [PMID 27856279].
STAT3 controls expression of BAX [PMID 33798506]; BCL2 [PMID 10023775, 15735721, 16048438, 16048439, 16081048, 17428862 and 4 more]; BCL2L1 [PMID 10023775, 15735721, 16048438, 16048439, 16081048, 17428862 and 5 more]; BIRC5 [PMID 7898939, 9874564, 10867011, 11120780, 11404481, 12600988 and 17 more]; BMF [PMID 25321483]; CCND1 [PMID 7898939, 9874564, 10867011, 11120780, 11404481, 12600988 and 21 more]; CD274 [PMID 19088198, 29097600, 34953898]; CDH1 [PMID 26101800]; CDKN1A [PMID 14712222, 15735721, 15950906, 16007214, 16081048, 17427945 and 8 more]; HOTAIR [PMID 25447409]; IL10 [PMID 8621622, 8668165, 11104795, 11278729, 11960372, 15116091 and 17 more]; IL1B [PMID 14764690, 28958159, 32401414, 33798506]; IL6 [PMID 8621622, 8668165, 11104795, 11278729, 11960372, 15116091 and 17 more]; MCL1 [PMID 14712222, 15735721, 15950906, 16007214, 16081048, 17427945 and 9 more]; MIR21 [PMID 24004609, 26101800, 27323401]; MYC [PMID 1630819, 3045126, 3677090, 7898939, 9671459, 9727977 and 39 more]; NFKB1 [PMID 33634982]; PCNA [PMID 28444938]; PTEN; PTGS2 [PMID 15735721, 16081048, 18065416, 20145033, 24743777, 28444938 and 1 more]; RELA [PMID 33634982]; RIOX2 [PMID 24434654]; SOCS3 [PMID 10514492, 14712222, 15735721, 15950906, 16007214, 16081048 and 11 more]; TNF [PMID 14764690, 28958159]; VEGFA [PMID 8621622, 8668165, 11104795, 11278729, 11960372, 15116091 and 19 more].
STAT3 controls expression of VIM [PMID 14712222, 15735721, 15950906, 16007214, 16081048, 17427945 and 8 more].
STAT3 has its expression controlled by AHR [PMID 28284859]; BIRC5 [PMID 17401459]; CCL5; EGF; FGF2 [PMID 37664457]; HMGB1 [PMID 35550411]; HSPA1A [PMID 35550411]; IFNG; IL6 [PMID 19595669]; INS [PMID 28628672]; MUC1 [PMID 30041514]; NLRP10 [PMID 29501574]; PKM [PMID 28284859]; PON1 [PMID 21673326]; SIRT1 [PMID 24064760]; TGFB1; TNF; TNFAIP6 [PMID 35773961]; TP53 [PMID 18778698].
STAT3 has its state changed by ABCB1 [PMID 15112361, 22394507, 25058526]; AGT; AHR [PMID 31748929]; ATF3 [PMID 34364923]; BCHE [PMID 26088127, 30080993]; BMP10; BMP6; CCL5; CHRNA4 [PMID 18448488]; CHRNA5 [PMID 35131329]; CHRNA7 [PMID 18448488]; CHRNB2 [PMID 18448488]; CNTF; CSF2 [PMID 8631962, 12032860]; CSF3 [PMID 7521688, 8977235, 9226159, 9864153, 17879956, 24220695]; CXCL8 [PMID 28238931, 31748929, 33396024]; CYP1A1 [PMID 15276085, 18995957]; CYP1A2 [PMID 15276085, 18995957]; CYP1B1 [PMID 15276085, 18995957]; CYP2A6 [PMID 10616189, 18448488, 21606497, 26088127]; EGF [PMID 7680434, 7741752, 8071311, 8140422, 8378774, 8378775 and 7 more]; EGFR [PMID 7680434, 7741752, 8071311, 8140422, 8378774, 8378775 and 9 more]; EREG [PMID 34036453]; FOLR1 [PMID 25841994]; GCLC [PMID 18556457, 33813002].
STAT3 has its state changed by GPER1 [PMID 28466560]; HGF [PMID 9440692, 11803465, 15838885, 16407846, 17967179, 18779368 and 1 more]; HMGA2 [PMID 25725129]; HRAS [PMID 14971653, 27323401]; HSPA1A [PMID 31730894, 31748929]; IFNA1; IFNA13; IFNG [PMID 19549798]; IL11; IL21; IL4 [PMID 7574495, 8816495, 23124025]; IL6 [PMID 7510216, 7512451, 7537214, 7678052, 8140422, 8164674 and 23 more]; IL6R [PMID 7510216, 7512451, 7537214, 7678052, 8140422, 8164674 and 16 more]; IL6ST [PMID 7510216, 7512451, 7537214, 7678052, 8140422, 8164674 and 25 more]; JAK1 [PMID 7510216, 7512451, 7521688, 7528668, 7537214, 7544001 and 67 more]; LCK [PMID 7528668, 7544001, 7568001, 7719937, 7719938, 9153303 and 23 more]; LEP [PMID 8782827, 9405487, 10201984, 12023369, 14657353, 15522880 and 1 more]; LIF [PMID 22142222]; MAP2K6 [PMID 9153303, 18791200]; MAPK1 [PMID 7543024, 9153303, 9305919, 9343414, 10521505, 10542198 and 187 more]; MAPK14 [PMID 7543024, 8782827, 9153303, 9305919, 10201984, 10521505 and 189 more]; MAPK8 [PMID 7543024, 9153303, 9305919, 10521505, 10542198, 10660304 and 184 more]; MET [PMID 9153303, 9440692, 11803465, 15838885, 16407846, 17967179 and 2 more]; MIR152 [PMID 32583487]; MIR21 [PMID 35304817].
STAT3 has its state changed by MIR33B [PMID 25725129]; NDUFA13 [PMID 25351437]; NOTCH1; OSM; PROM1; PTGS2 [PMID 15735682]; PTPN11 [PMID 12087100, 14764663, 19632985, 20671117, 21098725, 24333736 and 3 more]; PTPN6 [PMID 23848338, 24333736, 29409467, 35024182]; PTPRE [PMID 26911335]; REG3A [PMID 37209277]; RELA [PMID 29329563]; SLC16A1 [PMID 17976262, 19239227, 26088127]; SLC22A1 [PMID 22394507, 24947867]; SLC2A4 [PMID 34904774]; SLC39A8 [PMID 18556457, 33813002]; SLC3A1 [PMID 18845132, 25321483]; SLCO1A2 [PMID 22394507, 24947867]; SLCO1B1 [PMID 22394507, 24947867]; SLCO1B3 [PMID 22394507, 24947867]; SLCO2A1 [PMID 22394507, 24947867]; SLCO2B1 [PMID 22394507, 24947867]; SLCO5A1 [PMID 22394507, 24947867]; SOCS1 [PMID 7521688, 8977235, 9226159, 9864153, 17879956, 24220695 and 1 more]; SOD2; SP1 [PMID 18556457, 33813002].
STAT3 has its state changed by SRC [PMID 8626374, 9153303, 9154828, 9305919, 9344858, 9355737 and 423 more]; TGFB1; THPO; TNF [PMID 19549798, 31822346]; TNFRSF10A [PMID 22027265]; TNFRSF21 [PMID 22027265]; TNFRSF25 [PMID 22027265]; TNFSF11; WFDC21P [PMID 34953898].
STAT3 is affected by (-)-cotinine [PMID 31678612]; (-)-demecolcine [PMID 23649840]; (-)-epigallocatechin 3-gallate [PMID 20816778, 22348037, 25655047]; (-)-lobeline [PMID 18448488, 20106947]; (-)-matairesinol [PMID 25100250]; (20R)-protopanaxadiol [PMID 31805304]; (24S)-24-hydroxycholesterol [PMID 17873880]; (S)-naringenin [PMID 16118406, 17716812, 27468969]; 1,1'-azobis(N,N-dimethylformamide) [PMID 10364193]; 1,1,1-Trichloro-2-(o-chlorophenyl)-2-(p-chlorophenyl)ethane [PMID 9860891, 15064155, 26812056]; 1,1,1-trichloro-2,2-bis(4-hydroxyphenyl)ethane [PMID 24994688]; 1,10-phenanthroline [PMID 10364193]; 1,2,5,6,9,10-hexabromocyclododecane [PMID 32466334]; 1,4-naphthoquinone [PMID 30871965]; 1-(5-Isoquinolinesulfonyl)-2-Methylpiperazine [PMID 11882386]; 15-deoxy-delta(12,14)-prostaglandin J2 [PMID 12847270, 16413037]; 17alpha-ethynylestradiol [PMID 12387416]; 17beta-estradiol [PMID 9860891, 11335189, 11583108, 11875334, 12387416, 12402979 and 44 more]; 17beta-hydroxy-5alpha-androstan-3-one [PMID 15171712]; 2,3-bis(4-hydroxyphenyl)propionitrile [PMID 17935960, 23857583, 25106122, 28717100, 30017638]; 2,4-dibromophenyl 2,4,6-tribromophenyl ether [PMID 19672399]; 2,6-dichloroindophenol [PMID 19635391]; 2-(2-amino-3-methoxyphenyl)chromen-4-one [PMID 14975756, 16427044, 19429262, 26138072]; 2-methylcholine [PMID 21179406]; 22-Hydroxycholesterol [PMID 17873880].
STAT3 is affected by 25-hydroxycholesterol [PMID 17873880]; 27-Hydroxycholesterol [PMID 17873880, 27856279, 28739487]; 3,3',4,4',5-pentachlorobiphenyl [PMID 28284859]; 3,3',5,5'-tetraiodothyroacetic acid [PMID 35151786]; 3,6-diamino-10-methylacridinium chloride [PMID 30818834]; 3-Nitrobenzanthrone [PMID 34036453]; 3-isobutyl-1-methyl-7H-xanthine [PMID 28628672]; 4,4'-sulfonyldiphenol [PMID 23714657, 30582956, 34186270]; 4-tert-octylphenol [PMID 32466334]; 5-aza-2'-deoxycytidine [PMID 19732952]; 5-fluorouracil [PMID 16557594, 18161298, 18205257]; 5-formyltetrahydrofolic acid [PMID 25841994]; 6-chloro-2,3,4,9-tetrahydro-1H-carbazole-1-carboxamide [PMID 24064760]; 7,8-dihydroxycoumarin [PMID 37209277]; 9,9-bis(4-hydroxyphenyl)fluorene [PMID 28248286]; AM-251 [PMID 16500647, 33817834]; Anemoside B4 [PMID 36084722]; Arsenic [PMID 24582688, 25304211, 25559853, 27289040, 27838757, 33396024 and 1 more]; Arsenic Trioxide [PMID 12492118, 17121903, 23382965, 23542114, 23832679, 25196641 and 7 more]; Bardoxolone methyl [PMID 17363558]; Bisphenol B [PMID 30582956, 30951782, 34186270]; Bromophos-ethyl [PMID 15064155]; Butylbenzyl phthalate [PMID 11403899, 28571686]; CGP 52608 [PMID 28238834]; Copper [PMID 16391388, 20931265].
STAT3 is affected by Cryptotanshinone [PMID 28578322]; Cuprizon [PMID 34122009]; DDD [PMID 15064155]; DDE [PMID 15064155, 27589886]; DDT [PMID 9860891, 15064155, 18791200, 24820114, 26139245, 26812056]; Dasatinib [PMID 20682659, 23825585, 26138072]; Delta(9)-tetrahydrocannabinol [PMID 23727458, 28578322, 37567336]; Di-n-hexyl phthalate [PMID 28571686]; Di-n-octyl phthalate [PMID 28571686]; Dichlofenthion [PMID 15064155]; Dictamnine [PMID 34861243]; Dicyclohexyl phthalate [PMID 28571686, 28717100]; Docetaxel [PMID 25655047, 30041514]; EPN [PMID 15064155]; Eicosapentaenoic Acid [PMID 22285823]; FR900359 [PMID 37730182]; GSK690693 [PMID 30871965]; Galiellalactone [PMID 24631022, 30254184]; Gingerenone A [PMID 26242912, 33050000]; Glucose [PMID 24064760]; Glyphosate [PMID 19539684, 31295307, 35485992]; Heptachlor epoxide [PMID 15064155]; Hexamethonium [PMID 18448488, 20106947]; Honokiol [PMID 32032644]; Icaritin [PMID 22613215].
STAT3 is affected by Interferon beta-1b [PMID 29031523]; L-ascorbic acid [PMID 16896058, 30597948]; LY294002 [PMID 16427044, 29894800]; Methylthiouracil [PMID 26298005]; Mitotane [PMID 18791200, 26139245]; N,N,N',N'-tetrakis(2-pyridylmethyl)ethylenediamine [PMID 18778698]; N-[2-(4-bromocinnamylamino)ethyl]isoquinoline-5-sulfonamide [PMID 22493441]; N-acetyl-L-cysteine [PMID 16896058, 17666914, 19409983, 21741372, 24582688, 24820114 and 9 more]; N-methyl-4-phenylpyridinium [PMID 26648565, 28958159, 31381935, 35773961]; N-tosyl-L-phenylalanyl chloromethyl ketone [PMID 10616907]; NORCANTHARIDIN [PMID 21266192]; Nicotine [PMID 18448488, 20106947, 21606497, 24095726, 25396421, 34153408 and 1 more]; Nonylphenol [PMID 14754635, 16756374]; O-Desmethylangolensin; PP2 [PMID 15735682, 29894800]; PhIP [PMID 29362861]; Punicalagin [PMID 33720461]; Resveratrol [PMID 16118406, 16150460, 16546976, 17164350, 17935960, 18222423 and 26 more]; Rhapontigenin [PMID 17692514, 17935960]; S3I-201 [PMID 31336132]; SB 203580 [PMID 18791200, 30871965, 33030807]; SU5402 [PMID 14871245]; Salinomycin [PMID 32822738]; Tanshinone I [PMID 35304817]; Tetrachlorobisphenol A [PMID 21561829].
STAT3 is affected by Thioctic Acid [PMID 19635391, 28086195]; Thyroxine [PMID 31336132]; Trachelogenin [PMID 25100250]; U0126 [PMID 18448488, 18791200, 23566955, 35024182]; Zinc deficiency [PMID 28086195]; acetylsalicylic acid [PMID 11906190, 19595669]; acid [PMID 18512153]; afimoxifene [PMID 15103026, 28248286, 28704378]; aflatoxin B1 [PMID 21641981, 28943387]; all-trans-acitretin [PMID 16610086]; all-trans-phytoene [PMID 17051425]; all-trans-phytofluene [PMID 17051425]; alpha-hexachlorocyclohexane [PMID 15064155]; alpinumisoflavone [PMID 23850732]; alvocidib [PMID 15039284, 21239698]; amidotrizoic acid [PMID 21036957]; andrographolide [PMID 23845849, 31128153]; anthra[1,9-cd]pyrazol-6(2H)-one [PMID 19429262, 22696236, 24349194, 30871965, 33030807]; apigenin [PMID 16118406, 16860978, 17132221, 20153296, 27468969]; aristolochic acid A [PMID 33212167]; arsenic trichloride [PMID 22696236, 24434654]; arsenite(3-) [PMID 24004609]; atrazine [PMID 34435054]; auranofin [PMID 20542334]; azathioprine [PMID 12697733].
STAT3 is affected by baicalein [PMID 19160421, 30201452]; baicalin [PMID 19160421]; bazedoxifene [PMID 24456369]; benzatropine [PMID 34122009]; benzo[a]pyrene [PMID 20624995, 27901495, 30157460, 31748929]; benzo[a]pyrene diol epoxide I [PMID 20382639]; benzo[e]pyrene [PMID 30157460]; benzoates [PMID 29472718]; benzoic acid [PMID 26088127]; beta-Elemonic acid [PMID 33878321]; beta-carotene [PMID 17051425]; beta-hexachlorocyclohexane [PMID 15064155]; betulinic acid [PMID 30136359]; bis(2-ethylhexyl) phthalate [PMID 28571686]; bisphenol A [PMID 11403899, 12402979, 14754635, 14975756, 15242752, 16756374 and 28 more]; bisphenol F [PMID 28628672, 30582956, 31388671]; bortezomib [PMID 15039284, 17164350, 17505005, 19383353, 24627483, 30818834]; butein [PMID 35130734]; butylated hydroxyanisole [PMID 16756374, 17028263]; butyric acid [PMID 15103026]; cadmium atom [PMID 16635015, 16843830, 21783819, 31154059]; cadmium dichloride [PMID 16843830, 19429262, 19635391, 23376140, 23948867, 27634459 and 1 more]; caffeine [PMID 35688186]; calyculin a [PMID 22142222]; cannabidiol [PMID 27932991, 30096889, 31250491, 31801206, 32060308, 33817834 and 1 more].
STAT3 is affected by cannabinoid [PMID 31250491]; capillarisin [PMID 24333736]; capsaicin [PMID 17505005]; carbamazepine [PMID 24752500]; carbidopa [PMID 34560070]; carfilzomib [PMID 30818834]; caryophyllene [PMID 29154797, 32359221, 34318533]; ceritinib [PMID 35803438]; cetrorelix [PMID 21062912]; chitin [PMID 30041514]; chloropropylate [PMID 15064155]; chromium(6+) [PMID 17078813, 25448439, 27323401]; cisplatin [PMID 20106947, 21858171, 27392435, 31306688, 32504734, 34560070]; cladribine [PMID 21679466]; columbamine [PMID 23124089]; copper(II) sulfate [PMID 10364193, 16896058, 19549813]; coumarin [PMID 35688186]; coumestrol [PMID 16118406, 19167446]; crizotinib [PMID 22034911, 22553343, 22729845]; crocin-1 [PMID 32886819]; crystal violet [PMID 27373978]; cucurbitacin I [PMID 19153190]; curcumin [PMID 16959222, 17666914, 19383353, 20816778, 25963729, 34233590]; cytochalasin D [PMID 28086195]; daidzein [PMID 11403899, 16118406, 17266178, 18937077, 19161236, 19495926 and 2 more].
STAT3 is affected by deguelin [PMID 19139008]; delphinidin [PMID 33955636]; delta-hexachlorocyclohexane [PMID 15064155]; dexamethasone [PMID 28628672]; diarylheptanoid [PMID 19654927]; dibenziodolium [PMID 19429262, 20523355]; dibutyl phthalate [PMID 28571686]; diclofenac [PMID 22285467, 23506792, 24752500, 26934552]; dicofol [PMID 15064155]; diethylstilbestrol [PMID 19161236]; digitoxin [PMID 34717917]; diisobutyl phthalate [PMID 28571686]; diisononyl phthalate [PMID 31154059]; dimethyl sulfoxide [PMID 31265865]; dimethylarsinic acid [PMID 23192986]; dinitrogen oxide [PMID 15748169]; dioxygen [PMID 19587783, 20153296, 25203536, 29685624, 34717917]; dipentyl phthalate [PMID 28571686]; docosahexaenoic acid [PMID 22285823]; doxorubicin [PMID 16001973, 17920763]; ellagic acid [PMID 12002526, 20816778]; emodin [PMID 19161236, 23848338]; endosulfan [PMID 9860891, 14975756, 15064155, 26139245]; endrin [PMID 26139245]; entinostat [PMID 27188386].
STAT3 is affected by enzacamene [PMID 12765243]; enzalutamide [PMID 25970160]; equol [PMID 16118406, 23857583]; eriocitrin [PMID 34724282]; erlotinib hydrochloride [PMID 23894143, 30136359]; ethion [PMID 15064155]; ethyl methanesulfonate [PMID 23649840]; fenarimol [PMID 15064155, 26812056]; fenhexamid [PMID 26812056]; fenpyroximate [PMID 30818834]; fisetin [PMID 20153296, 30802432]; fludioxonil [PMID 26812056]; fluorotelomer alcohol [PMID 17603182]; fluoxastrobin [PMID 30818834]; fluticasone [PMID 31822346]; folic acid [PMID 25841994, 29685624]; formaldehyde [PMID 23649840]; fulvestrant [PMID 15103026, 15171712, 17692514, 17935960, 19654927, 22989670 and 5 more]; galangin [PMID 20153296]; galaxolide [PMID 34687775]; gefitinib [PMID 19318490, 21787763]; gemcitabine [PMID 22348037]; genistein [PMID 10364193, 11403899, 16118406, 17132221, 17266178, 18937077 and 9 more]; glutathione [PMID 16896058]; heptachlor [PMID 15064155, 26139245].
STAT3 is affected by herbicide [PMID 19539684]; hexachlorocyclohexane [PMID 15064155, 26139245]; hexadecanoic acid [PMID 28073184]; hydrogen peroxide [PMID 10364193, 15748169, 17028263, 19635391, 24657799]; hydroxamic acid [PMID 26088127]; indometacin [PMID 28628672]; iomeprol [PMID 21036957]; iron(2+) sulfate (anhydrous) [PMID 10364193]; isoorientin [PMID 34019859]; isoquercitrin [PMID 30597948]; ivermectin [PMID 32959892, 34904774]; kaempferol [PMID 16118406, 18937077]; kresoxim-methyl [PMID 30818834]; kurarinol [PMID 24997323]; lapatinib [PMID 32890875, 33396024]; lead diacetate [PMID 26542248]; leflunomide [PMID 28988120]; leptophos [PMID 15064155]; lipopolysaccharide [PMID 12584205, 21135123, 21262334, 21396905, 21586572, 21595956 and 11 more]; liquiritigenin [PMID 25106122]; lithium chloride [PMID 22493441]; loliolide [PMID 36707041]; losartan [PMID 33380422]; luteolin [PMID 16860978, 24525192, 25448439]; luteolin 7-O-beta-D-glucoside [PMID 31381935].
STAT3 is affected by lycopene [PMID 16886892, 17051425]; manumycin A [PMID 19409983]; masoprocol [PMID 19503098]; melittin [PMID 22027265]; mercury dichloride [PMID 16896058, 19635391]; methapyrilene [PMID 30157460]; methiocarb [PMID 15064155]; methotrexate [PMID 24449571, 34953855]; methoxyacetic acid [PMID 15103026, 18486176]; methoxychlor [PMID 14975756, 26139245]; methyl methanesulfonate [PMID 23649840]; methylarsonic acid [PMID 23192986]; methylarsonous acid [PMID 20045430, 22015448, 22108045]; methyllycaconitine [PMID 18448488]; methylmercury compound [PMID 23845766]; mevalonic acid [PMID 18453621]; microcystin-LR [PMID 36115647]; mocetinostat [PMID 26775640]; monobenzyl phthalate [PMID 28571686]; morusin [PMID 25476160]; n-propyl gallate [PMID 16756374]; nebivolol [PMID 19330906]; nickel atom [PMID 24768652, 25583101, 35623502]; niclosamide [PMID 19160421, 23333246, 23894143, 24552774, 25970160, 26116531 and 6 more]; nitrofurantoin [PMID 15748169].
STAT3 is affected by oleanolic acid [PMID 31401087]; oridonin [PMID 31594861]; osimertinib [PMID 30623574]; paclitaxel [PMID 20106947, 24525192]; palmatine; panobinostat [PMID 23681230, 26775640]; paracetamol [PMID 11752693, 17522070, 22230336]; paroxetine [PMID 17499975, 32020710]; pendimethalin [PMID 15064155]; pentachlorophenol [PMID 35550411]; perfluorooctane-1-sulfonic acid [PMID 29601859]; perfluorooctanoic acid [PMID 29601859]; phenethyl caffeate [PMID 32125059]; phenylarsine oxide [PMID 10364193, 11882386]; phorbol 13-acetate 12-myristate [PMID 20523355, 22986104, 24496235, 25128825, 26513295, 30133131]; picoxystrobin [PMID 30818834]; piroxicam [PMID 21858171]; polybromobiphenyl [PMID 19672399]; potassium dichromate [PMID 17078813, 37146930]; progesterone [PMID 21768398]; propamocarb [PMID 26812056]; propranolol [PMID 18448488, 20106947]; protein synthesis inhibitor [PMID 30041514]; prothiofos [PMID 15064155]; pterostilbene [PMID 22450950, 23313376, 26138072].
STAT3 is affected by puerarin [PMID 18937077]; pyridaben [PMID 30818834]; quercetin [PMID 16118406, 16150460, 18955141, 20153296, 22230496, 22394507 and 7 more]; quinalphos [PMID 15064155]; raloxifene hydrochloride [PMID 17336289, 17654759, 17962382, 24456369, 28430601, 28711499 and 2 more]; reparixin [PMID 33396024]; ribonucleotide; rigosertib [PMID 25472472]; ritonavir [PMID 21270666]; rofecoxib [PMID 17070997]; rotenone [PMID 15748169, 17442543, 19635391, 30818834, 31408661]; ruxolitinib [PMID 24820114, 30012499]; sarpogrelate [PMID 34560070]; selenic acid [PMID 22366233]; selenomethylselenocysteine [PMID 25321483]; sertraline [PMID 17499975]; silicon dioxide [PMID 29894800]; simvastatin [PMID 18400235, 18453621, 19886038, 21910007]; sirolimus [PMID 16391472, 16427044, 20038814]; sodium arsenite [PMID 15116095, 17224793, 20008137, 23192986, 23566955, 26101800 and 5 more]; solasodine [PMID 37121296]; sophoraflavanone B [PMID 17716812]; sorafenib [PMID 18512153, 19001435, 20881478, 21360571, 21531053, 21750559 and 1 more]; sphingosine 1-phosphate [PMID 32401414]; spiro compound [PMID 25320076].
STAT3 is affected by stattic [PMID 23255093, 24627483, 25740948, 29341321]; staurosporine [PMID 18448488]; stilbenoid [PMID 25063218]; succinic acid [PMID 31401087]; sulforaphane [PMID 31838189]; sulindac [PMID 11861373, 17401459]; sulindac sulfide [PMID 17566705]; sunitinib [PMID 31533062]; syringic acid [PMID 33759321]; tamoxifen [PMID 8650195, 14975756, 19672399, 26778350, 30582956]; taurine [PMID 16579726]; taurocholic acid [PMID 18512153]; tert-butyl hydroperoxide [PMID 29128606]; tetradifon [PMID 26139245]; tetralin [PMID 15737489]; thalidomide [PMID 15858615, 17164350, 17505005]; theophylline [PMID 16083514]; thiosemicarbazone [PMID 20931265]; thymoquinone [PMID 31433961, 34605108, 34627931]; tibolone [PMID 16720731]; tofacitinib [PMID 21383241, 21548952, 21844139, 22121136, 22348037, 23968543 and 6 more]; tolclofos-methyl [PMID 15064155]; toosendanin [PMID 37946196]; topotecan [PMID 30818834]; torcetrapib [PMID 25617244].
STAT3 is affected by trametinib [PMID 33035574]; trichloroethene [PMID 34233590]; trichostatin A [PMID 15103026]; trifloxystrobin [PMID 30818834]; trifluridine [PMID 30818834]; triphenyl phosphate [PMID 26778350]; tubastatin A [PMID 26775640]; tyrphostin AG 1478 [PMID 21909620, 25841994, 29974605]; urethane [PMID 22797328, 28818685]; valproic acid [PMID 15103026, 19101580, 21427059, 23179753, 23892311, 25979313 and 1 more]; valsartan [PMID 12846741]; vanadyl sulfate [PMID 16330358]; vincaleukoblastine [PMID 28086195]; wogonin [PMID 32671444]; zinc sulfate [PMID 16896058]; zoledronic acid [PMID 24714768].
STAT3 is in a complex with APEX1 [PMID 15735682]; BCL2; BCL2L1; BIRC5; BMF; CCND1; CD274; CDKN1A; CREBBP [PMID 10232991]; EGFR; ERN1; GADD45G; HIF1A [PMID 15735682]; JAK1 [PMID 10433356, 10857556, 12039028, 12040185, 15561601]; MIR21; MMP9; NOS2; RAC1; RELA [PMID 12057007]; RORA; SOCS3; SOX2; SRC; STAT1 [PMID 8662591, 12039028, 14681455, 15561601, 24058793]; VEGFA.
STAT3 is in a complex with WFDC21P; ZFP36.